Transthyretin disruption in developing fish leading to projected decline in fish population
Adverse outcome pathway 579, AOP-Wiki. Short name: TH displacement from serum TTR leading to decline in fish population

Abstract:
- Transthyretin (TTR) is a thyroid distribution protein that transports thyroid hormone to target tissues and helps maintain hormone homeostasis. Several studies have highlighted the ability of environmental contaminants, including PCBs, PBDEs, and PFAS, to competitively bind to TTR in the bloodstream, displacing thyroid hormones and potentially disrupting normal thyroid signaling.
- TTR shown to be disrupted (T4 or T3 displaced) by environmental contaiminents.
- Data from a recent SR focused on collecting thyroid hormone serum binding information across species and lifestages at multiple biological levels were obtained, and a survey of the AOP Wiki was conducted to identify potentially relevant AOPs and MIEs. We standardized and manually mapped the data using corresponding KE information in the AOP Wiki as a source for endpoint terms.
- One such putative AOP that can be developed from this SR data is in developing fish, a population known to be potentially sensitive to TTR-binding compounds.
- Based on publicly available sequence information, differences in the structure of the transthyretin protein are predicted to result in different suseptibility to chemicals acting at this molecular target.
- We are interested in understanding if competitive TTR binding leads to altered thyroid hormone homeostasis in across fish in developing life stages and if these species demonstrate functional differences following competitive TTR binding.
- Primary are focused solely on serum/blood concentrations of both T4 or T3 . Secondary endpoints focus on functional endpoints and are only of interest when they coincide with primary endpoints.
- TTR is present during development in fish but not really in adulthood (only some ancient fish species)
- TTR has moderate affinity in developing fish, higher than albumin which has weak affinity (TBG not present in fish at all).
- Thyroid hormone distribution proteins, albumin, transthyretin (TTR), and thyroxine‐binding globulin, are responsible for transporting thyroid hormone (TH) from the thyroid gland throughout the body to target cells
- Environmental chemicals can competitively bind to TTR, alter hormone homeostasis, and disrupt the thyroid axix.
- In silico, in vitro, and in vivo evidence suggests TTR-binding may be an MIE of relevance for many environmental chemicals including some PFAS compounds
- In non-mammalian vertebrates, TTR is important only during developmental stages. TTR is less-important in mammals due to the presence of other distribution proteins. Structural differences exist between mammals and non-mammalian vertebrates resulting in different TH affinity.
- Early life-stages of fish, amphibians, and reptiles are the population potentially most sensitive to TTR-binding compounds.
- All vertebrate species with available data demonstrated susceptibility to both PFOS and TBBPA, although the mean effect concentrations were significantly higher in fish and birds than amphibians (vliet et al. 2022)
-

No key events are listed yet.

Known modulating factors:
Modulating Factor (MF) | Influence or Outcome | KER(s) involved
| |